Slc5a5 (MGI:MGI:2149330)
GO-CAM causal activity model. Organism: Mus musculus.

Annotated activities:
- Slc5a5 has sodium:iodide symporter activity [PMID 11431151]
- Slc5a5 has symporter activity [PMID 11431151]